# O1a-O7a:*-C7a:C1b-C1b; O1a-O7a:*-C7a:C1c-C1c
KEGG reaction class RC00495 (atom-type changes at the reaction centre, the different atoms and the matched atoms)

Substrate-product pairs
  Phosphatidylcholine / sn-Glycero-3-phosphocholine
  1,2-Diacyl-3-beta-D-galactosyl-sn-glycerol / 3-beta-D-Galactosyl-sn-glycerol

Reactions
  Phosphatidylcholine + 2 H2O <=> sn-Glycero-3-phosphocholine + 2 Fatty acid (R01309)
  1,2-Diacyl-3-beta-D-galactosyl-sn-glycerol + 2 H2O <=> 3-beta-D-Galactosyl-sn-glycerol + 2 Carboxylate (R03467)
  3-beta-D-Galactosyl-sn-glycerol + 2 Fatty acid <=> 1,2-Diacyl-3-beta-D-galactosyl-sn-glycerol + 2 H2O (R04471)

Pathways
  Glycerolipid metabolism (rn00561)
